UTS2R: pathway-derived functional interactions
Reactome functional interaction network. Organism: Homo sapiens.

UTS2R is acted on by [catalysis, shared input] CYSLTR1, CYSLTR2.
UTS2R is functionally linked, without direction, to [same complex, shared input] GNA11, GNA14, GNA15, GNAQ, GNB1, GNG2, UTS2, UTS2B.